Organism: Plasmodium falciparum 3D7
Source: Malaria Parasite Metabolic Pathways (MPMP)

Proteins in the map:
- ABRA1: PF3D7_0717600 (inner membrane complex protein, putative)
- BRCA1: PF3D7_0219600 (replication factor c subunit 1)
- BRCA1 (EC 6.5.1.1): PF3D7_0910500 (DNA repair protein REV1, putative)
- HERC2 (EC 6.3.2.19): PF3D7_0628100 (hect domain-containing protein 1, putative)
- MDC1: PF3D7_0501400 (interspersed repeat antigen)
- PIAS (EC 2.3.2.27): PF3D7_1360700 (E3 SUMO-protein ligase PIAS, putative); PF3D7_1451300 (E3 SUMO-protein ligase NSE2, putative)
- Rap80: PF3D7_0113000 (glutamic acid-rich protein)
- RNF168 (EC 6.3.2.19): PF3D7_1012000 (ring zinc finger protein, putative)
- RNF4 (EC 2.3.2.27): PF3D7_1004300 (E3 ubiquitin-protein ligase, putative)
- RNF8 (EC 6.3.2.19): PF3D7_0312100 (E3 ubiquitin-protein ligase, putative)
- SU: PF3D7_0505800 (small ubiquitin-related modifier)
- Ub: PF3D7_0815700 (apicoplast ubiquitin-like protein aubl); PF3D7_0922100 (ubiquitin-like protein, putative); PF3D7_1314800 (ubiquitin-like protein, putative)
- Ubc13 (EC 6.3.2.19): PF3D7_0527100 (ubiquitin-conjugating enzyme E2 13)
- Ubc9 (EC 6.3.2.19): PF3D7_0915100 (SUMO-conjugating enzyme UBC9)

Pathway name: Crosstalk between ubiquitination and SUMOylation

Category: Biochemistry > Post-translational - Ubiquitin-dependent processes
